MNXR194641: reaction in the MetaNetX namespace

Reaction: (-)-alpha-acorenol (MNXM1128636) + diphosphate (MNXM11) = (2E,6E)-farnesyl diphosphate (MNXM1363833) + H2O (WATER)
Mass and charge balanced.
Compounds:
- (-)-alpha-acorenol (MNXM1128636; chebi:167324), C15H26O, charge 0, SMILES CC1=CC[C@@]2(CC1)[C@H](C)CC[C@H]2C(C)(C)O
- diphosphate (MNXM11; chebi:33019), HO7P2, charge -3, SMILES [H]OP(=O)([O-])OP(=O)([O-])[O-]
- (2E,6E)-farnesyl diphosphate (MNXM1363833; chebi:175763), C15H25O7P2, charge -3, SMILES CC(C)=CCC/C(C)=C/CC/C(C)=C/COP(=O)([O-])OP(=O)([O-])[O-]
- H2O (WATER; mnx:WATER), H2O, charge 0, SMILES [H]O[H]

The same reaction in each source database:
- Rhea 66636: (2E,6E)-farnesyl diphosphate + H2O = (-)-alpha-acorenol + diphosphate
